# Gefapixant
KEGG drug group DG03083

## Class
  Respiratory system agent
  DG03292  Purinergic receptor P2X 3 antagonist

## Members
  D11349  Gefapixant (USAN/INN)
  D11693  Gefapixant citrate (JAN/USAN)  <JP>

## Comment
  ATC code: R05DB29
